Text mining of the figure suggests these Homo sapiens genes: CABIN1, MDM2, CCND1, SFRP2

Caption: Promotion of cancer development and progression by NFAT. In various cancers, NFAT can activate downstream targets to cause enhanced cell proliferation, inflammation, metastasis, and angiogenesis. However, the NFAT activity is cell-type and context dependent and is responsive to the external stimuli such as the activation of receptor tyrosine kinases (RTKs), integrin, and Wnt pathway. Endogenous inhibitors of calcineurin–NFAT, such as DSCR1 and CABIN1 also block activation of NFATs in endothelial cells and are potent inhibitors of tumor angiogenesis. NFAT controls angiogenesis via negative regulation of VEGF. In normal endothelial cells (ECs), activation of β1 integrin leads to NFAT-dependent transcription of VEGFR1. VEGF levels are kept in check and normal angiogenesis takes place. This pathway can be inhibited by complex formation between β1 integrin, VEGFR2, and tumor endothelial marker-8 (TEM8). In hemangioma endothelial cells (HemECs), VEGF signaling is constitutively activated due to enhanced complex formation in HemECs versus normal endothelial cells, which then leads to decreased VEGFR1 transcription. In the normal cell, VEGFR1 inhibits VEGF expression, normalizing vascular growth. TEM8 and VEGFR2 negatively regulate β1 integrin activation and in turn suppress NFAT transcriptional activity. VEGF can activate NFAT signaling via increased Calcium influx and via activation of RTKs. TF, transcription factors; CABIN1, calcineurin-binding protein 1; DSCR1, Down's syndrome critical region 1; SOC, store-operated calcium channels; TEM8, tumor endothelial marker-8; VEGF, Vascular endothelial growth factor; VEGFR1, VEGF receptor 1; VEGFR2, VEGF receptor 2.
Paper: NFAT as cancer target: Mission possible?. Jiang-Jiang Qin, et al. Biochim Biophys Acta. ;1846(2):297-311. PMC4710172, Fig. 3
Pathway figure: Promotion of cancer development and progression by NFAT
